Data on one enzyme class from the literature (BRENDA)

Krishna, R.V.; Krishnaswamy, P.R.; Rajagopal Rao, D. Enzymic synthesis of N-acetyl-L-phenylalanine in Escherichia coli K12 (1971), Biochem. J., 124, 905-913.
Organisms: Escherichia coli
Natural substrates and products: acetyl-CoA + L-phenylalanine -> CoA + N-acetyl-L-phenylalanine (enzyme is specific for L-isomer)
Substrates and products: acetyl-CoA + L-alanine -> CoA + N-acetyl-L-alanine (29% of activity with L-phenylalanine); acetyl-CoA + L-histidine -> CoA + N-acetyl-L-histidine (60% of activity with L-phenylalanine)
Inhibitors (-): iodoacetamide (0.5 mM, total inhibition); N-ethylmaleimide (0.1 mM, total inhibition); p-hydroxymercuribenzoate (0.1 mM, total inhibition)
KM: 0.13 mM for acetyl-CoA; 3.3 mM for L-phenylalanine
Specific activity: 75 µmol/min/mg (L-phenylalanine)
Molecular weight: 18000 Da (low speed sedimentation without reaching equilibrium); 24000 Da (gel filtration)
pH optimum: 8
Temperature optimum: 37 °C (assay at)
Purification: 160fold

Enzyme: EC 2.3.1.53: phenylalanine N-acetyltransferase.
Synonyms: acetyl-CoA-L-phenylalanine alpha-N-acetyltransferase, acetyltransferase, phenylalanine
KEGG pathways: Phenylalanine metabolism
Krishna 1971, Protein: K12